YBX3 (Y-box binding protein 3)
Homo sapiens, HTRIdb

Content: experimentally verified transcription factor binding to human genes, grouped by technique and paper

Chromatin Immunoprecipitation, PMID 20636440 (1):
- HBG2 (hemoglobin subunit gamma 2)
